Glutamate metabolism in Escherichia coli C
Subsystem of iEC1344_C, a genome-scale metabolic model of Escherichia coli C. It holds 6 reactions and 11 genes.
The model file names no subsystems; reactions are grouped by the subsystem or pathway that their identifiers have in BiGG, VMH, KEGG or MetaCyc, so a group may be only a fragment of its pathway.

- L-Glutamine + H2O => L-Glutamate + Ammonium in the periplasm. Glutaminase (EC 6.3.5.2, 4.3.3.6, 6.3.5.5, 1.4.7.1, 6.3.5.4, 3.5.1.2, 6.3.4.2, 1.4.1.13, 3.5.1.38), encoded by AnsB [locus_1749].
- ATP + L-Glutamate + Ammonium => ADP + L-Glutamine + H+ + Phosphate in the cytosol. Glutamine synthetase (EC 6.3.1.2), encoded by GlnA [locus_1996] or PuuA [locus_2918].
- L-Glutamine + H2O => L-Glutamate + Ammonium in the cytosol. Glutaminase (EC 6.3.5.2, 4.3.3.6, 6.3.5.5, 1.4.7.1, 6.3.5.4, 3.5.1.2, 6.3.4.2, 1.4.1.13, 3.5.1.38), encoded by PabB [locus_2445] or YbaS [locus_2309] or YneH [locus_3487].
- L-Glutamate + H+ => 4-Aminobutanoate + CO2 in the cytosol. Glutamate Decarboxylase (EC 4.1.1.15), encoded by Deleted [deleted] or GadB [locus_3703].
- L-Glutamate + H2O + NADP+ <=> 2-Oxoglutarate + H+ + NADPH + Ammonium in the cytosol. Glutamate dehydrogenase (NADP) (EC 1.4.1.13, 1.4.1.3, 1.4.1.4), encoded by GdhA [locus_2589].
- 2-Oxoglutarate + L-Glutamine + H+ + NADPH => 2 L-Glutamate + NADP+ in the cytosol. Glutamate synthase (NADPH) (EC 1.4.1.13), encoded by GltB [locus_1656] and GltD [locus_1657].